Pathway: L-homocysteine biosynthesis
Organism: Acidovorax ebreus (strain TPSY) (Diaphorobacter sp. (strain TPSY))

Class: Amino-acid biosynthesis

Sub-pathway: L-homocysteine from S-adenosyl-L-homocysteine
Step 1 of 1: Adenosylhomocysteinase, gene ahcY (Dtpsy_0597), UniProt B9MD45, EC 3.13.2.1
  S-adenosyl-L-homocysteine + H2O = L-homocysteine + adenosine [RHEA:21708]
  Cofactors: NAD(+)
  Location: Cytoplasm
  Function: May play a key role in the regulation of the intracellular concentration of adenosylhomocysteine.
  Evidence for the pathway: by sequence model
